alpha-Tocopherol
Salmo salar, Comparative Toxicogenomics Database, MeSH D024502

Effects on cell and tissue processes:
- [Dichlorodiphenyl Dichloroethylene affects vitamin E metabolic process] which results in increased abundance of alpha-Tocopherol, in Hepatocytes, Cells, Cultured (PMID 29148584)
